Organism: Aliivibrio fischeri (strain ATCC 700601 / ES114) (Vibrio fischeri)

Sub-pathway: acetyl-CoA from acetate
Step 1 of 2: Acetate kinase 1, gene ackA1 (VF_0837), UniProt Q5E6L4, EC 2.7.2.1
  acetate + ATP = acetyl phosphate + ADP [RHEA:11352]
  Cofactors: Mg(2+), Mn(2+)
  Location: Cytoplasm
  Function: Catalyzes the formation of acetyl phosphate from acetate and ATP. Can also catalyze the reverse reaction.
  Evidence for the pathway: by sequence model
Step 1 of 2: Acetate kinase 2, gene ackA2 (VF_A0794), UniProt Q5DZD2, EC 2.7.2.1
  acetate + ATP = acetyl phosphate + ADP [RHEA:11352]
  Cofactors: Mg(2+), Mn(2+)
  Location: Cytoplasm
  Evidence for the pathway: by sequence model

Pathway: acetyl-CoA biosynthesis (metabolic intermediate biosynthesis) in Aliivibrio fischeri (strain ATCC 700601 / ES114) (Vibrio fischeri).
